Large1 mouse PMID:23222475
Organism: Mus musculus
Type: Gene Ontology causal activity model
Gene products: Large1

Steps, upstream to downstream:
1. activity of Large1 [PMID 23222475]
   occurs in: serum [PMID 23222475]
   is causally upstream of or within regulation of kinase activity [PMID 23222475]

2. activity of Large1 [PMID 23222475]
   occurs in: skeletal muscle [PMID 23222475]
   is causally upstream of or within step 3 (glycoprotein biosynthetic process) [PMID 23222475]

3. glycoprotein biosynthetic process

4. activity of Large1 [PMID 23222475]
   occurs in: skeletal muscle [PMID 23222475]
   is causally upstream of or within striated muscle contraction [PMID 23222475]

5. activity of Large1 [PMID 23222475]
   occurs in: skeletal muscle [PMID 23222475]
   is causally upstream of or within neuromuscular junction development [PMID 23222475]

6. activity of Large1 [PMID 23222475]
   occurs in: skeletal muscle [PMID 23222475]
   is causally upstream of or within chemical synaptic transmission [PMID 23222475]

7. activity of Large1 [PMID 23222475]
   occurs in: skeletal muscle [PMID 23222475]
   is causally upstream of or within neuromuscular synaptic transmission [PMID 23222475]

8. activity of Large1 [PMID 23222475]
   is causally upstream of or within striated muscle cell development [PMID 23222475]
Other statements:
- Large1
- chemical synaptic transmission
- glycoprotein biosynthetic process
- molecular_function
- neuromuscular junction development
- neuromuscular synaptic transmission
- regulation of kinase activity
- serum
- skeletal muscle
- striated muscle cell development
- striated muscle contraction